# EGFR (part 2 of 2)
Type: protein
Organism: Homo sapiens
Identifier: P00533
Protein name: Epidermal growth factor receptor

Curated causal relations that act on it:
1. canertinib (chemical) down-regulates the activity of EGFR by chemical inhibition.
  Evidence (PMID 22037378; in vitro): Our data set represents the most detailed comprehensive assessment of the reactivity of known and clinical kinase inhibitors across the kinome published to date.   The data also show that for at least 15 of the 27 kinases that are the primary, intended targets for the compounds tested and that are represented in the assay panel, selective inhibitors, as assessed by both absolute selectivity across the kinome and selectivity relative to the primary target, are among the 72 tested here.
2. dacomitinib (chemical) down-regulates EGFR by chemical inhibition.
  Evidence (PMID 23405260; Homo sapiens): The goal of this study was to compare dacomitinib (pf-00299804), a next generation small molecule tyrosine kinase inhibitor that irreversibly blocks multiple her family receptors (her-1 (egfr), her-2 and her-4 tyrosine kinases), to cetuximab, the current fda approved anti-egfr medication for hnscc and erlotinib, an egfr specific small molecule tyrosine kinase inhibitor.
  Evidence (Other; Homo sapiens; Selleck)
3. erlotinib (chemical) down-regulates the activity of EGFR by chemical inhibition.
  Evidence (PMID 22037378; in vitro): Our data set represents the most detailed comprehensive assessment of the reactivity of known and clinical kinase inhibitors across the kinome published to date.   The data also show that for at least 15 of the 27 kinases that are the primary, intended targets for the compounds tested and that are represented in the assay panel, selective inhibitors, as assessed by both absolute selectivity across the kinome and selectivity relative to the primary target, are among the 72 tested here.
4. erlotinib hydrochloride (chemical) down-regulates EGFR by chemical inhibition.
  Evidence (Other; Homo sapiens; Selleck)
  Evidence (PMID 17178722; Homo sapiens, leukemia cell; JAK2(V617F), a mutant of tyrosine kinase JAK2. Erlotinib specifically targets the epidermal growth factor receptor (EGFR) tyrosine kinase, which is highly expressed and occasionally mutated in various forms of cancer. It binds in a reversible fashion to the adenosine triphosphate (ATP) binding site of the receptor.): This study shows that the anti-cancer drug erlotinib (tarceva) is a potent inhibitor of jak2(v617f) activity.
5. gefitinib (chemical) down-regulates EGFR by chemical inhibition.
  Evidence (Other; Homo sapiens; Selleck)
  Evidence (PMID 15329413; Homo sapiens, lung cancer cell): Egfr is a tk of the erbb family that is the presumptive target of the tk inhibitor (tki) gefitinib.
6. gefitinib (chemical) down-regulates the activity of EGFR by chemical inhibition.
  Evidence (PMID 22037378; in vitro): Our data set represents the most detailed comprehensive assessment of the reactivity of known and clinical kinase inhibitors across the kinome published to date.   The data also show that for at least 15 of the 27 kinases that are the primary, intended targets for the compounds tested and that are represented in the assay panel, selective inhibitors, as assessed by both absolute selectivity across the kinome and selectivity relative to the primary target, are among the 72 tested here.
  Evidence (PMID 15284455; Homo sapiens): Gefitinib (Iressa, Astra Zeneca Pharmaceuticals) is a tyrosine kinase inhibitor that targets the epidermal growth factor receptor (EGFR) and induces dramatic clinical responses in nonsmall cell lung cancers (NSCLCs) with activating mutations within the EGFR kinase domain.
7. lapatinib (chemical) down-regulates the activity of EGFR by chemical inhibition.
  Evidence (PMID 22037378; in vitro): Our data set represents the most detailed comprehensive assessment of the reactivity of known and clinical kinase inhibitors across the kinome published to date.   The data also show that for at least 15 of the 27 kinases that are the primary, intended targets for the compounds tested and that are represented in the assay panel, selective inhibitors, as assessed by both absolute selectivity across the kinome and selectivity relative to the primary target, are among the 72 tested here.
8. lapatinib (chemical) down-regulates EGFR by chemical inhibition.
  Evidence (PMID 17892419; Homo sapiens, breast cancer cell): Recently, lapatinib, a small molecule dual inhibitor of both her2 and egf receptors, has been developed to expand the options for treating her-positive breast cancer.
9. neratinib (chemical) down-regulates EGFR by chemical inhibition.
  Evidence (PMID 17311002; Homo sapiens, lung cancer cell): However, the same cells were highly sensitive to the irreversible dual-specificity egfr/erbb2 kinase inhibitor hki-272, as were those overexpressing wild-type erbb2.
  Evidence (Other; Homo sapiens; Selleck)
10. neratinib (chemical) down-regulates the activity of EGFR by chemical inhibition.
  Evidence (PMID 22037378; in vitro): Our data set represents the most detailed comprehensive assessment of the reactivity of known and clinical kinase inhibitors across the kinome published to date.   The data also show that for at least 15 of the 27 kinases that are the primary, intended targets for the compounds tested and that are represented in the assay panel, selective inhibitors, as assessed by both absolute selectivity across the kinome and selectivity relative to the primary target, are among the 72 tested here.
11. pelitinib (chemical) down-regulates EGFR by chemical inhibition.
  Evidence (Other; Homo sapiens; Selleck)
12. sapitinib (chemical) down-regulates EGFR by chemical inhibition.
  Evidence (Other; Homo sapiens; Selleck)
  Evidence (PMID 20145185; Homo sapiens; AZD8931 has a unique pharmacologic profile providing equipotent EGFR, erbB2, and erbB3 signaling and showing greater antitumor activity than agents with a narrower spectrum of erbB receptor inhibition in specific preclinical models.): In vivo, azd8931 inhibited xenograft growth in a range of models while significantly affecting egfr, erbb2, and erbb3 phosphorylation and downstream signaling pathways, apoptosis, and proliferation.
13. tyrphostin AG 1478 (chemical) down-regulates EGFR by chemical inhibition.
  Evidence (Other; Homo sapiens; Selleck)
14. tyrphostin B42 (chemical) down-regulates EGFR by chemical inhibition.
  Evidence (Other; Homo sapiens; Selleck)
15. vandetanib (chemical) down-regulates the activity of EGFR by chemical inhibition.
  Evidence (PMID 22037378; in vitro): Our data set represents the most detailed comprehensive assessment of the reactivity of known and clinical kinase inhibitors across the kinome published to date.   The data also show that for at least 15 of the 27 kinases that are the primary, intended targets for the compounds tested and that are represented in the assay panel, selective inhibitors, as assessed by both absolute selectivity across the kinome and selectivity relative to the primary target, are among the 72 tested here.
16. DUSP3 (Dual specificity protein phosphatase 3) down-regulates the activity of EGFR by dephosphorylation at Tyr1016 (DVVDADEyLIPQQGF).
  Evidence (PMID 21262974; Homo sapiens, NCI-H1299 cell): We found that EGF receptor (EGFR) was a direct substrate of VHR and that overexpression of VHR down-regulated EGFR phosphorylation, particularly at Tyr-992 residue. Expression of VHR inhibited the activation of phospholipase Cγ and protein kinase C, both downstream effectors of Tyr-992 phosphorylation of EGFR.
17. PTPN1 (Tyrosine-protein phosphatase non-receptor type 1) down-regulates the activity of EGFR by dephosphorylation at Tyr1016 (DVVDADEyLIPQQGF).
  Evidence (PMID 8621392; in vitro): We have shown previously that amino acid residues flanking the phosphotyrosine are important for efficient PTP1 catalysis (Table 1 and Refs. 9, 10, and 17). For example, the kcat/Km value for the undecapeptide, EGFR988-989 (epidermal growth factor autophosphorylation site Tyr992, residues 988-998) (Asp-Ala-Asp-Glu-pTyr-Leu-Ile-Pro-Gln-Gln-Gly) is 3220-fold higher than that of phosphotyrosine (Table 1). We further demonstrated that a minimum of six amino acid residues are required for the most efficient PTP1 binding and catalysis.
  Evidence (PMID 18253097; Homo sapiens): The protein tyrosine phosphatase, PTP1B, is known to negatively regulate EGF-induced signaling in several cell types by dephosphorylating the epidermal growth factor receptor (EGFR). Together, these findings provide evidence that PTP1B plays a role in the negative regulation of EGFR signaling in rat corneal endothelial cells, at least at the level of Tyr992 phosphorylation.
18. PTPN11 (Tyrosine-protein phosphatase non-receptor type 11) down-regulates the activity of EGFR by dephosphorylation at Tyr1016 (DVVDADEyLIPQQGF).
  Evidence (PMID 14560030; Chlorocebus aethiops, COS cell): Inhibition is achieved through the dephosphorylation of RasGAP binding sites at the level of the plasma membrane. We have identified Tyr992 of the epidermal growth factor receptor (EGFR) to be one such site, since its mutation to Phe renders the EGFR refractory to the effect of dominant-negative SHP2. To our knowledge, this is the first report to outline the site and molecular mechanism of action of SHP2 in EGFR signaling,
  Evidence (PMID 12582165; Chlorocebus aethiops, COS cell): Given that substrate trapping occurred in intact cells and that the interaction was very specific, it is highly likely that egfr and gab1 represent physiological shp2 substrates.To further confirm that phosphotyrosyl proteins trapped by SHP2 are target substrates, we carried out an immunocomplex in vitrophosphatase assay.The WT protein partially dephosphorylated both the EGFR and Gab1, whereas the DM protein did not
19. PTPN2 (Tyrosine-protein phosphatase non-receptor type 2) down-regulates EGFR by dephosphorylation.
  Evidence (PMID 11514572; Homo sapiens, glioblastoma cell): Tc45 dephosphorylated delta egfr in u87mg glioblastoma cells and inhibited mitogen-activated protein kinase erk2 and phosphatidylinositol 3-kinase signaling. In contrast, the substrate-trapping tc45-d182a mutant, which is capable of forming stable complexes with tc45 substrates, suppressed the activation of erk2 but not phosphatidylinositol 3-kinase. The activation results in reduced egfr phosphorylation after egf stimulation. Introduction of the alpha(1) cytoplasmic domain peptide into cells induces phosphatase activation and inhibits egf-induced cell proliferation and anchorage-independent growth of malignant cells.
  Evidence (PMID 15592458; Homo sapiens): Here, we report that the 45-kda variant of the protein tyrosine phosphatase tcptp (tc45) can recognize delta egfr as a cellular substrate
20. PTPN6 (Tyrosine-protein phosphatase non-receptor type 6) down-regulates EGFR by dephosphorylation at Tyr1197 (STAENAEyLRVAPQS).
  Evidence (PMID 9733788; Homo sapiens): The sh2-domain ptpase shp-1 binds to and dephosphorylates autophosphorylated egfr and may participate in modulation of egfr signaling in epithelial cells. Reduced shp-1 binding to the egfr y1173f mutant resulted in a reduced receptor dephosphorylation by coexpressed shp-1 and less interference with egf-dependent mitogen-activated protein kinase stimulation.
21. PTPN9 (Tyrosine-protein phosphatase non-receptor type 9) down-regulates the activity of EGFR by dephosphorylation.
  Evidence (PMID 20335174; Homo sapiens): Conversely, increasing expression of PTPN9 wild type (WT) inhibits tyrosyl phosphorylation of ErbB2 and EGFR. Protein-tyrosine phosphatase PTPN9 negatively regulates ErbB2 and epidermal growth factor receptor signaling in breast cancer cells.
22. PTPRF (Receptor-type tyrosine-protein phosphatase F) down-regulates the activity of EGFR by dephosphorylation.
  Evidence (PMID 12018405; Homo sapiens): Some 10 years ago, Hashimoto et al. (87) had shown that the LAR catalytic domain can dephosphorylate the EGFR receptor in vitro, and more recently, Kulas and colleagues (88) have demonstrated that the antisense mediated suppression of LAR can enhance the growth factor induced activation of EGFR in rat hepatoma cells. These data indicate that LAR and RPTPsigma may have a significant role in GPCR induced EGFR signalling.Whereas in A431 cells LAR and RPTPsigma may act to suppress the EGFR in response to GPCR activation, it is possible that the converse may also be true in other cell types.
23. PTPRG (Receptor-type tyrosine-protein phosphatase gamma) down-regulates the activity of EGFR by dephosphorylation at Tyr1069 (EDSFLQRySSDPTGA).
  Evidence (PMID 25624455; in vitro): PTPRG activation by the P1-WD peptide affected the tyrosine phosphorylation of several signaling molecules. Data analysis identified 31 molecules whose phosphorylation was modified in a statistically significant manner (Table I). inhibition of ABL1, BMX, BTK, DAB1, ITGB1, JAK2, KDR, KIT, LIMK1, MET, PDGFRB, SHC1, and VCL correlates with tyrosine dephosphorylation. In contrast, SRC inhibition correlates with hyperphosphorylation of the inhibitory Tyr530 residue and with dephosphorylation of the activatory Tyr419. Moreover, CDK2 and CTTN inhibition correlates with a hyperphosphorylation of the inhibitory Tyr15 and Tyr470, respectively. In contrast, a subgroup of 13 proteins, including BLNK, DOK2, ERBB2, GRIN2B, INSR, PDGFRA, PRKCD, PXN, STAT1, STAT2, STAT3, STAT5A, and ZAP70, appears to be activated by PTPRG activity.
24. PTPRH (Receptor-type tyrosine-protein phosphatase H) down-regulates the activity of EGFR by dephosphorylation.
  Evidence (PMID 28065597; Homo sapiens): We further found that PTPRH and PTPRB directly dephosphorylate EGFR and repress its downstream signaling.
25. PTPRS (Receptor-type tyrosine-protein phosphatase S) down-regulates the activity of EGFR by dephosphorylation.
  Evidence (PMID 12018405; Homo sapiens): Similarly, Pestana et al. (89) have reported that overexpression of RPTPsigma in human A431 carcinoma cells partially inhibits EGFR activation, whereas antisense mediated suppression of RPTPsigma expression enhances EGFR activation, substrate phosphorylation, and signalling. These data indicate that LAR and RPTPsigma may have a significant role in GPCR induced EGFR signalling.Whereas in A431 cells LAR and RPTPsigma may act to suppress the EGFR in response to GPCR activation, it is possible that the converse may also be true in other cell types.
26. USP8 (Ubiquitin carboxyl-terminal hydrolase 8) down-regulates the quantity of EGFR by destabilization.
  Evidence (PMID 16520378; Homo sapiens, HeLa cell): Degradation of acutely stimulated receptor tyrosine kinases, epidermal growth factor receptor and Met, is strongly inhibited in UBPY knockdown cells suggesting that UBPY function is essential for growth factor receptor down-regulation.
27. GALNT8 (Probable polypeptide N-acetylgalactosaminyltransferase 8) down-regulates the activity of EGFR by glycosylation.
  Evidence (PMID 35220009; Homo sapiens): Interestingly, the O-GalNAcylation of EGFR, which is the key factor related to the metastasis cascade, was impacted by GALNT8. Furthermore, our results suggested that the GALNT8-mediated O-GalNAcylation led to the suppression of the EGFR signaling pathway and metastatic potential in breast cancer cells.
28. CAMK2A (Calcium/calmodulin-dependent protein kinase type II subunit alpha) down-regulates the activity of EGFR by phosphorylation at Ser1070 (DSFLQRYsSDPTGAL), Ser1064 (SCPIKEDsFLQRYSS), Ser768 (DEAYVMAsVDNPHVC), Ser1071 (SFLQRYSsDPTGALT), Ser1120 (QPLNPAPsRDPHYQD), Ser1081 (TGALTEDsIDDTFLP), Ser1166 (QKGSHQIsLDNPDYQ).
  Evidence (PMID 10347170; Homo sapiens, HEK-293 cell): We show that serines 1046/1047 are sites for CaM kinase II phosphorylation, although there is a preference for serine 1047, which resides within the consensus -R-X-X-S-. In addition, we have identified major phosphorylation sites at serine 1142 and serine 1057, which lie within a novel -S-X-D- consensus. Mutation of serines 1046/1047 in full-length EGFR enhanced both fibroblast transformation and tyrosine autokinase activity that was significantly potentiated by additional mutation of serines 1057 and 1142. A single CaM kinase II site was also identified at serine 744 within sub-kinase domain III, and autokinase activity was significantly affected by mutation of this serine to an aspartic acid making this site appear constitutively phosphorylated. We have addressed the mechanism by which CaM kinase II phosphorylation of the EGFR might regulate receptor autokinase activity and show that this modification can hinder association of the cytoplasmic tail with the kinase domain to prevent an enzyme-substrate interaction.
29. CAMK2G (Calcium/calmodulin-dependent protein kinase type II subunit gamma) down-regulates the activity of EGFR by phosphorylation at Ser1070 (DSFLQRYsSDPTGAL), Ser1071 (SFLQRYSsDPTGALT).
  Evidence (PMID 1309762; A-431 cell): The mechanism of desensitization of kinase activity can be accounted for, in part, by the EGF-stimulated phosphorylation of the receptor at Ser1046/7, a substrate for the multifunctional calmodulin-dependent protein kinase II in vitro. Mutation of Ser1046/7 by replacement with Ala residues blocks desensitization of the EGF receptor protein-tyrosine kinase activity.
30. CDK1 (Cyclin-dependent kinase 1) down-regulates EGFR by phosphorylation at Ser1026 (PQQGFFSsPSTSRTP).
  Evidence (PMID 8360196; Homo sapiens, A-431 cell): Using a synthetic peptide corresponding to the sequence surrounding ser-1002, p34cdc2 was identified as a kinase capable of phosphorylating this serine residue. phosphorylation of the egf receptor by p34cdc2 was associated with a decrease in its tyrosine protein kinase activity.
31. ERK1/2 (protein family: MAPK3, MAPK1) down-regulates EGFR by phosphorylation at Thr693 (RELVEPLtPSGEAPN).
  Evidence (PMID 10816576; Homo sapiens): It is likely that the map2 and ert kinases account for the phosphorylation of the egf receptor at thr669 (egf receptor (krel veplt669psgeapnqallr)) observed in cultured cells.Phosphorylation at ser-695 is partial and occurs only if thr-693 is phosphorylated. Phosphorylation at thr-678 and thr-693 by prkd1 inhibits egf-induced mapk8/jnk1 activation.
32. FRK (Tyrosine-protein kinase FRK) down-regulates the activity of EGFR by phosphorylation.
  Evidence (PMID 23318459; Homo sapiens): Furthermore, Rak/Frk inhibited mutant EGFR phosphorylation at an activating site and dramatically decreased the levels of EGFRΔ747-749/A750P from the plasma membrane. Taken together, the results suggest that Rak and Frk inhibits EGFR signaling in cancer cells and has elevated activity against EGFR exon 19 mutants.
33. Gbeta (protein family: GNB5, GNB3, GNB1, GNB2, GNB4) down-regulates EGFR by phosphorylation.
  Evidence (PMID 1651322; Homo sapiens; inferred from 70% family members): It is likely that the map2 and ert kinases account for the phosphorylation of the egf receptor at thr669 (egf receptor (krel veplt669psgeapnqallr)) observed in cultured cells.Phosphorylation at ser-695 is partial and occurs only if thr-693 is phosphorylated. Phosphorylation at thr-678 and thr-693 by prkd1 inhibits egf-induced mapk8/jnk1 activation.
34. MAPK1 (Mitogen-activated protein kinase 1) down-regulates the activity of EGFR by phosphorylation at Thr693 (RELVEPLtPSGEAPN).
  Evidence (PMID 1651322; in vitro): A growth factor-stimulated protein kinase activity that phosphorylates the epidermal growth factor (EGF) receptor at Thr669 has been described Anion-exchange chromatography demonstrated that this protein kinase activity was accounted for by two enzymes. The first peak of activity eluted from the column corresponded to the microtubule-associated protein 2 (MAP2) kinase
35. MAPK11 (Mitogen-activated protein kinase 11) down-regulates EGFR by phosphorylation.
  Evidence (PMID 16932740; Homo sapiens): P38 map kinase mediates stress-induced internalization of egfrthe underlying mechanism entails phosphorylation of egfr at a short segment (amino acids 1002-1022) containing multiple serines and threonines, as well as phosphorylation of two rab5 effectors, eea1 and gdi.
36. MAPK14 (Mitogen-activated protein kinase 14) down-regulates EGFR by phosphorylation.
  Evidence (PMID 16932740; Homo sapiens; In this case, the phosphorylation of EGFR by p38 or a downstream kinase like MAPKAP-2, triggers receptor internalization.): In conclusion, the use of pharmacological agents suggests that p38 mapk is the enzyme involved in egfr phosphorylation, as well as internalization, following exposure of cells to various stress-inducing conditions.
37. MAPK3 (Mitogen-activated protein kinase 3) down-regulates EGFR by phosphorylation at Thr693 (RELVEPLtPSGEAPN).
  Evidence (PMID 1651322; Homo sapiens): It is likely that the map2 and ert kinases account for the phosphorylation of the egf receptor at thr669 (egf receptor (krel veplt669psgeapnqallr)) observed in cultured cells.Phosphorylation at ser-695 is partial and occurs only if thr-693 is phosphorylated. Phosphorylation at thr-678 and thr-693 by prkd1 inhibits egf-induced mapk8/jnk1 activation.
38. PKN1 (Serine/threonine-protein kinase N1) down-regulates the activity of EGFR by phosphorylation at Thr678 (RHIVRKRtLRRLLQE).
  Evidence (PMID 21749319; Homo sapiens): This identified thr654 in egfr as the pkn1 phosphorylation siteit has been shown that the phosphorylation of egfr at thr654 by pkc reduces the tyrosine kinase activity of the receptor
39. PRKCA (Protein kinase C alpha type) down-regulates the activity of EGFR by phosphorylation at Thr678 (RHIVRKRtLRRLLQE).
  Evidence (PMID 10816576; Homo sapiens): Biochemical and morphological analyses indicate that threonine-phosphorylated EGFR molecules undergo normal internalization, but instead of sorting to lysosomal degradation, they recycle back to the cell surfaceThe inhibitory effects of pkc are mediated by a single threonine residue (threonine 654) of egfr
40. PRKCD (Protein kinase C delta type) down-regulates the activity of EGFR by phosphorylation at Thr678 (RHIVRKRtLRRLLQE).
  Evidence (PMID 1860884; Mus musculus): These data indicate that activation of protein kinase C and subsequent phosphorylation of the EGF receptor at T654 lead to rapid physiological attenuation of EGF receptor signaling.
41. PRKG2 (cGMP-dependent protein kinase 2) down-regulates the activity of EGFR by phosphorylation at Thr430 (LEIIRGRtKQHGQFS).
  Evidence (PMID 35226996; in vitro): Recombinant PKG II inhibited the epidermal growth factor (EGF)-induced activation of the EGF receptor via phosphorylating the T406 of the extracellular domain and blocked EGF-triggered proliferation of various cancer cells.
42. CBLB (E3 ubiquitin-protein ligase CBL-B) destabilizes EGFR by polyubiquitination.
  Evidence (PMID 10542134; Homo sapiens): Here we describe that overexpression of cbl-b, a homologue of the c-cbl protooncogene, inhibits EGFR-induced apoptosis in MDA-MB-468 breast cancer cells. Overexpression of cbl-b results in a shortened duration of EGFR activation upon EGF stimulation. This is demonstrated by decreased amounts of phosphorylated EGFR as well as by inhibition of multiple downstream signaling pathways. The inhibition of signaling by cbl-b results from increased ubiquitination and degradation of the activated EGFR.
43. CBLC (E3 ubiquitin-protein ligase CBL-C) destabilizes EGFR by polyubiquitination.
  Evidence (PMID 12226085; Chlorocebus aethiops, COS-1 cell): In summary, we have shown that CBLC and AIP4 can interact and that these two E3 ligases could contribute to down-regulate EGFR signaling by ubiquitination.
44. CGRRF1 (Cell growth regulator with RING finger domain protein 1) destabilizes EGFR by polyubiquitination.
  Evidence (PMID 31801577; Homo sapiens, BT-549 cell): CGRRF1 ubiquitinates EGFR through K48-linked ubiquitination, which leads to proteasome degradation.
45. ITCH (E3 ubiquitin-protein ligase Itchy homolog) destabilizes EGFR by polyubiquitination.
  Evidence (PMID 12226085; Chlorocebus aethiops, COS-1 cell): In summary, we have shown that CBLC and AIP4 can interact and that these two E3 ligases could contribute to down-regulate EGFR signaling by ubiquitination.
46. RNF115 (E3 ubiquitin-protein ligase RNF115) destabilizes EGFR by polyubiquitination.
  Evidence (PMID 23418353; Homo sapiens, HeLa cell): RNF126 and Rabring7 associate with the EGFR through a ubiquitin-binding zinc finger domain and both E3 ubiquitin ligases promote ubiquitylation of EGFR. In HeLa cells depleted of either RNF126 or Rabring7 the EGFR is retained in a late endocytic compartment and is inefficiently degraded.
47. RNF126 (E3 ubiquitin-protein ligase RNF126) destabilizes EGFR by polyubiquitination.
  Evidence (PMID 23418353; Homo sapiens, HeLa cell): RNF126 and Rabring7 associate with the EGFR through a ubiquitin-binding zinc finger domain and both E3 ubiquitin ligases promote ubiquitylation of EGFR. In HeLa cells depleted of either RNF126 or Rabring7 the EGFR is retained in a late endocytic compartment and is inefficiently degraded.
48. hsa-miR-122-5p (microRNA) represses the expression of EGFR by post transcriptional regulation.
  Evidence (PMID 28641303; Homo sapiens, CACO-2 cell): MiR-122a could be a positive factor of zonulin by targeting EGFR, which increased the intestinal epithelial permeability in vivo and in vitro.
49. hsa-miR-491-5p (microRNA) represses the expression of EGFR by post transcriptional regulation.
  Evidence (PMID 25299770; Homo sapiens, IGROV-1 cell): MiR-491-5p induces an important decrease of EGFR protein level in IGROV1-R10 cells and diminishes activation of both AKT and MAPK pathways
50. AP2M1 (AP-2 complex subunit mu) down-regulates EGFR by relocalization.
  Evidence (PMID 19351721; Homo sapiens): The removal of the epidermal growth factor receptor (egfr) from the cell surface by endocytosis is triggered by receptor activation, but many facets of egfr trafficking remain unresolvedthe ap-2 complex is involved in the internalization of activated egfr.
51. EPN1 (Epsin-1) down-regulates EGFR by relocalization.
  Evidence (PMID 19054389; Homo sapiens): Epsin 1 is involved in recruitment of ubiquitinated egf receptors into clathrin-coated pits this supports the contention that epsin 1 promotes endocytosis of the ubiquitinated egfr.
52. LRRFIP1 (Leucine-rich repeat flightless-interacting protein 1) represses the expression of EGFR by transcriptional regulation.
  Evidence (PMID 14522076; Mus musculus, NIH-3T3 cell): GC-binding factor 2 (GCF2) is a transcriptional repressor that decreases activity of the epidermal growth factor receptor (EGFR) and other genes.  Deletion mutants of GCF2 revealed that amino acids 429–528 are required for both DNA binding and repression of the EGFR promoter.
53. RARA (Retinoic acid receptor alpha) represses the expression of EGFR by transcriptional regulation (indirect).
  Evidence (PMID 11788593; Homo sapiens): We show that retinoic acid receptor (rar)-selective ligands reduce egfr level and the magnitude and duration of egfr activation in egf-stimulated cells
54. ZMYND8 (MYND-type zinc finger-containing chromatin reader ZMYND8) represses the expression of EGFR by transcriptional regulation.
  Evidence (PMID 27477906; Homo sapiens, prostate cancer cell line): Our quantitative ChIP experiments confirmed that ZMYND8 and JARID1D were co-localized at Slug, CD44, VEGFA, and EGFR genes (Figures 4F–4I). Our ChIP results also showed that ZMYND8 repressed and occupied other JARID1D target genes, such as the matrix metalloproteinase 1 (MMP1) and MMP3, that we previously reported
55. CBL (E3 ubiquitin-protein ligase CBL) destabilizes EGFR by ubiquitination.
  Evidence (PMID 20332299; Homo sapiens): Ligand binding to EGFR also leads to rapid internalization and proteosomal/lysosomal degradation of the receptors. This process results in a dramatic downregulation of both total and cell surface receptors. EGF-induced degradation of EGFR is thought to be initiated by phosphorylation of tyrosine 1045 of the receptor followed by binding of Cbl adaptor proteins and ubiquitination of the receptor. Internalized EGFR is transported to early endosomes where receptor-ligand complexes are sorted for either degradation or recycling to the cell surface.
56. CBLB (E3 ubiquitin-protein ligase CBL-B) down-regulates the activity of EGFR by ubiquitination.
  Evidence (PMID 11375397; Homo sapiens, HEK-293 cell): Cbl proteins function as ubiquitin protein ligases for the activated epidermal growth factor receptor and, thus, negatively regulate its activity.
57. VCB-Cul2 (complex: VHL, RBX1, CUL2, ELOC, ELOB) destabilizes EGFR by ubiquitination.
  Evidence (PMID 15590694; Homo sapiens, HEK-293 cell): SOCS5 Can Physically Associate with the EGFR. The complex recruited by SOCS proteins is composed of ElonginBC, Cullin, and Roc1 (15, 16). Together, this complex has E3 ubiquitin ligase activity. We suspect that the role of the SB domain is to mediate coupling of EGFR with the Elongin-Cullin-Roc E3 ubiquitin ligase complex, resulting in enhanced EGFR degradation.
58. PTPRK (Receptor-type tyrosine-protein phosphatase kappa) acts, with unknown effect, on EGFR by dephosphorylation at Tyr1197 (STAENAEyLRVAPQS), Tyr1092 (TFLPVPEyINQSVPK).
  Evidence (PMID 16263724; Cricetulus griseus, CHO cell): RPTP-kappa also reduced epidermal growth factor-dependent EGFR tyrosine phosphorylation in CHO cells. Purified RPTP-kappa preferentially dephosphorylated EGFR tyrosines 1068 and 1173 in vitro.